OptFlux repository model iLC915: N-Glycan metabolism
Organism: Komagataella phaffii GS115
39 reactions and 41 genes.

1. OST (r752)
   H2O_H2O + (Glc)3(GlcNAc)2(Man)9(PP-Dol)1 → (Glc)2(GlcNAc)2(Man)9(Asn)1 + D-Glucose_C6H12O6  (endoplasmic reticulum)
   Genes: ((((PAS_chr1-3_0248 and PAS_chr2-1_0423) and PAS_chr2-2_0346) and PAS_chr3_0741) and PAS_chr3_1142) and PAS_chr4_0610

2. GANAB (r769)
   H2O_H2O + (Glc)2(GlcNAc)2(Man)9(Asn)1 → D-Glucose_C6H12O6 + (Glc)1(GlcNAc)2(Man)9(Asn)1  (endoplasmic reticulum)
   Genes: PAS_chr2-1_0778

3. GANAB (r770)
   H2O_H2O + (Glc)1(GlcNAc)2(Man)9(Asn)1 → D-Glucose_C6H12O6 + (GlcNAc)2(Man)9(Asn)1  (endoplasmic reticulum)
   Genes: PAS_chr2-1_0778

4. mannosyl-oligosaccharide 1,2-alpha-mannosidase (r755)
   4 H2O_H2O + (GlcNAc)2(Man)9(Asn)1 → (GlcNAc)2(Man)5(Asn)1 + 4 D-Mannose_C6H12O6  (endoplasmic reticulum)
   Genes: PAS_chr2-1_0753 or PAS_chr3_0891

5. mannosyl-oligosaccharide 1,2-alpha-mannosidase (r756)
   (GlcNAc)2(Man)5(Asn)1 + 2 H2O_H2O → (GlcNAc)2(Man)3(Asn)1 + 2 D-Mannose_C6H12O6  (endoplasmic reticulum)
   Genes: PAS_chr2-1_0753 or PAS_chr3_0891

6. alpha-mannosidase (r760)
   H2O_H2O + (GlcNAc)2(Man)3(Asn)1 → (GlcNAc)2(Man)2(Asn)1 + D-Mannose_C6H12O6  (endoplasmic reticulum)
   Genes: PAS_chr4_0790

7. alpha-mannosidase (r761)
   H2O_H2O + (GlcNAc)2(Man)2(Asn)1 → (GlcNAc)2(Man)1(Asn)1 + D-Mannose_C6H12O6  (endoplasmic reticulum)
   Genes: PAS_chr4_0790

8. alpha-mannosidase (r762)
   G00309 + H2O_H2O ⇌ D-Mannose_C6H12O6 + G00319  (vacuole)
   Genes: PAS_chr4_0790

9. glucan 1,3-alpha-glucosidase (r771)
   H2O_H2O + G00010 → D-Glucose_C6H12O6 + G00011  (endoplasmic reticulum)
   Genes: PAS_chr2-1_0778

10. alpha 1,2-mannosyloligosaccharide alpha-D-mannohydrolase (r754)
   H2O_H2O + G00011 → G10694 + D-Mannose_C6H12O6  (endoplasmic reticulum)
   Genes: PAS_chr2-1_0753 or PAS_chr3_0891

11. 3-Mercaptopyruvate:cyanide sulfurtransferase (r668)
   Mercaptopyruvate_C3H4O3S + Sulfite_H2SO3 → Pyruvate_C3H4O3 + Thiosulfate_HS2O3  (cytoplasm)
   Genes: PAS_chr2-1_0698

12. Glycosyltransferases (r433)
   G00004 + GDP-D-mannose_C16H25N5O16P2 → GDP_C10H15N5O11P2 + G00005  (endoplasmic reticulum)
   Genes: (((((((((((((PAS_chr3_0929 or PAS_chr3_0882) or PAS_chr3_0620) or PAS_chr3_0999) or PAS_chr3_0386) or PAS_chr2-2_0036) or PAS_chr2-2_0125) or PAS_chr2-2_0039) or PAS_chr4_0471) or PAS_chr4_0451) or PAS_chr2-1_0549) or PAS_chr4_0450) or PAS_chr1-4_0696) or PAS_chr1-4_0475) or PAS_chr1-4_0417

13. GDP-mannose:glycolipid 1,2-alpha-D-mannosyltransferase (r449)
   GDP-D-mannose_C16H25N5O16P2 + G00005 → GDP_C10H15N5O11P2 + G10526  (endoplasmic reticulum)

14. GDP-mannose:glycolipid 1,2-alpha-D-mannosyltransferase (r451)
   G10526 + GDP-D-mannose_C16H25N5O16P2 → G00006 + GDP_C10H15N5O11P2  (endoplasmic reticulum)

15. STT (r442)
   Protein asparagine_C5H7N3O3R2 + (Glc)3(GlcNAc)2(Man)9(PP-Dol)1 → (Glc)3(GlcNAc)2(Man)9(Asn)1 + Dolichyl diphosphate  (endoplasmic reticulum)
   Genes: PAS_chr1-4_0685

16. Dolichyl-diphosphate phosphohydrolase (r833)
   H2O_H2O + Dolichyl diphosphate → Dolichyl phosphate + Orthophosphate_H3PO4  (endoplasmic reticulum)
   Genes: PAS_chr4_0264

17. dolichyl-phosphate phosphohydrolase (r729)
   H2O_H2O + Dolichyl phosphate → Orthophosphate_H3PO4 + Dolichol  (endoplasmic reticulum)

18. CTP:dolichol O-phosphotransferase (r556)
   CTP_C9H16N3O14P3 + Dolichol → CDP_C9H15N3O11P2 + Dolichyl phosphate  (endoplasmic reticulum)
   Genes: PAS_chr2-1_0498

19. UDPglucose:dolichyl-phosphate beta-D-glucosyltransferase (r441)
   Dolichyl phosphate + UDP-glucose_C15H24N2O17P2 ⇌ UDP_C9H14N2O12P2 + Dolichyl beta-D-glucosyl phosphate  (endoplasmic reticulum)
   Genes: PAS_chr3_0552

20. ALG5 (r555)
   Dolichyl phosphate + UDP-glucose_C15H24N2O17P2 → UDP_C9H14N2O12P2 + Dolichyl beta-D-glucosyl phosphate  (endoplasmic reticulum)
   Genes: PAS_chr2-1_0498

21. GCS1 (r753)
   H2O_H2O + (Glc)3(GlcNAc)2(Man)9(Asn)1 → (Glc)2(GlcNAc)2(Man)9(Asn)1 + D-Glucose_C6H12O6  (endoplasmic reticulum)
   Genes: PAS_chr1-1_0215

22. dolichyl-diphosphooligosaccharide---protein glycotransferase (r443)
   Protein asparagine_C5H7N3O3R2 + G00008 → G00009 + Dolichyl diphosphate  (endoplasmic reticulum)
   Genes: PAS_chr1-4_0685 or PAS_chr2-1_0423

23. initiation-specific alpha-1,6-mannosyltransferase (r461)
   G10694 + GDP-D-mannose_C16H25N5O16P2 → GDP_C10H15N5O11P2 + G01813  (Golgi apparatus)
   Genes: PAS_chr1-3_0251

24. phosphatidylinositol glycan (r324)
   G00144 + Palmitoyl-CoA_C37H66N7O17P3S ⇌ G00145 + CoA_C21H36N7O16P3S  (cytoplasm)
   Genes: PAS_chr3_0454

25. ALG7 (r661)
   UDP-N-acetyl-D-glucosamine_C17H27N3O17P2 + Dolichyl phosphate → UMP_C9H13N2O9P + N-Acetyl-D-glucosaminyldiphosphodolichol  (cytoplasm)
   Genes: PAS_chr2-1_0727

26. ALG13-ALG14 (r454)
   UDP-N-acetyl-D-glucosamine_C17H27N3O17P2 + N-Acetyl-D-glucosaminyldiphosphodolichol → UDP_C9H14N2O12P2 + N,N'-Chitobiosyldiphosphodolichol  (cytoplasm)
   Genes: PAS_chr3_0944 or PAS_chr1-4_0448

27. ALG1 (r455)
   N,N'-Chitobiosyldiphosphodolichol + GDP-D-mannose_C16H25N5O16P2 → GDP_C10H15N5O11P2 + (GlcNAc)2(Man)1(PP-Dol)1  (cytoplasm)
   Genes: PAS_chr2-1_0759

28. ALG2 (r452)
   (GlcNAc)2(Man)1(PP-Dol)1 + GDP-D-mannose_C16H25N5O16P2 → GDP_C10H15N5O11P2 + (GlcNAc)2(Man)2(PP-Dol)1  (cytoplasm)
   Genes: PAS_c121_0002

29. ALG2 (r453)
   (GlcNAc)2(Man)2(PP-Dol)1 + GDP-D-mannose_C16H25N5O16P2 → (GlcNAc)2(Man)3(PP-Dol)1 + GDP_C10H15N5O11P2  (cytoplasm)
   Genes: PAS_c121_0002

30. ALG11 (r448)
   (GlcNAc)2(Man)3(PP-Dol)1 + GDP-D-mannose_C16H25N5O16P2 → GDP_C10H15N5O11P2 + (GlcNAc)2(Man)4(PP-Dol)1  (cytoplasm)
   Genes: PAS_chr1-4_0417

31. ALG11 (r450)
   (GlcNAc)2(Man)4(PP-Dol)1 + GDP-D-mannose_C16H25N5O16P2 → (GlcNAc)2(Man)5(PP-Dol)1 + GDP_C10H15N5O11P2  (cytoplasm)
   Genes: PAS_chr1-4_0417

32. ALG3 (r444)
   (GlcNAc)2(Man)5(PP-Dol)1 + Dolichyl phosphate D-mannose → (GlcNAc)2(Man)6(PP-Dol)1 + Dolichyl phosphate  (cytoplasm)
   Genes: PAS_chr4_0712

33. DPM1 (r465)
   Dolichyl phosphate + GDP-mannose_C16H25N5O16P2 → GDP_C10H15N5O11P2 + Dolichyl phosphate D-mannose  (cytoplasm)
   Genes: PAS_chr1-1_0459

34. ALG9 (r445)
   (GlcNAc)2(Man)6(PP-Dol)1 + Dolichyl phosphate D-mannose → (GlcNAc)2(Man)7(PP-Dol)1 + Dolichyl phosphate  (cytoplasm)
   Genes: PAS_chr2-2_0036

35. ALG12 (r446)
   (GlcNAc)2(Man)7(PP-Dol)1 + Dolichyl phosphate D-mannose → (GlcNAc)2(Man)8(PP-Dol)1 + Dolichyl phosphate  (cytoplasm)
   Genes: PAS_chr4_0544

36. ALG9 (r447)
   (GlcNAc)2(Man)8(PP-Dol)1 + Dolichyl phosphate D-mannose → (GlcNAc)2(Man)9(PP-Dol)1 + Dolichyl phosphate  (cytoplasm)
   Genes: PAS_chr2-2_0036

37. ALG6 (r434)
   (GlcNAc)2(Man)9(PP-Dol)1 + Dolichyl beta-D-glucosyl phosphate → (Glc)1(GlcNAc)2(Man)9(PP-Dol)1 + Dolichyl phosphate  (cytoplasm)
   Genes: PAS_chr2-1_0549

38. ALG8 (r435)
   Dolichyl beta-D-glucosyl phosphate + (Glc)1(GlcNAc)2(Man)9(PP-Dol)1 → (Glc)2(GlcNAc)2(Man)9(PP-Dol)1 + Dolichyl phosphate  (cytoplasm)
   Genes: PAS_chr3_0999

39. ALG10 (r436)
   Dolichyl beta-D-glucosyl phosphate + (Glc)2(GlcNAc)2(Man)9(PP-Dol)1 → (Glc)3(GlcNAc)2(Man)9(PP-Dol)1 + Dolichyl phosphate  (cytoplasm)
   Genes: PAS_chr1-4_0475